MNXR113513: pentalenolactone-D,2-oxoglutarate:oxygen oxidoreductase

Reaction: pentalenolactone D (MNXM12598) + 2 2-oxoglutarate (MNXM1368744) + 2 O2 (MNXM735438) = pentalenolactone F (MNXM12600) + 2 CO2 (MNXM13) + 2 succinate (MNXM25) + H2O (WATER)
Mass and charge balanced.
Compounds:
- pentalenolactone D (MNXM12598; chebi:70787), C15H19O4, charge -1, SMILES C[C@@H]1C(=O)OC[C@H]2C(C(=O)[O-])=C[C@@H]3CC(C)(C)C[C@]312
- 2-oxoglutarate (MNXM1368744; chebi:16810), C5H4O5, charge -2, SMILES O=C([O-])CCC(=O)C(=O)[O-]
- O2 (MNXM735438; chebi:15379), O2, charge 0, SMILES O=O
- pentalenolactone F (MNXM12600; chebi:70789), C15H17O5, charge -1, SMILES CC1(C)C[C@H]2C=C(C(=O)[O-])[C@@H]3COC(=O)[C@]4(CO4)[C@]23C1
- CO2 (MNXM13; chebi:16526), CO2, charge 0, SMILES O=C=O
- succinate (MNXM25; chebi:30031), C4H4O4, charge -2, SMILES O=C([O-])CCC(=O)[O-]
- H2O (WATER; mnx:WATER), H2O, charge 0, SMILES [H]O[H]
EC numbers: 1.14.11.36 (pentalenolactone F synthase)

The same reaction in each source database:
- KEGG R10145 (pentalenolactone-D,2-oxoglutarate:oxygen oxidoreductase): Pentalenolactone D + 2 2-Oxoglutarate + 2 Oxygen <=> Pentalenolactone F + 2 Succinate + 2 CO2 + H2O
- MetaCyc RXN-13751: pentalenolactone D + 2 2-oxoglutarate + 2 dioxygen => pentalenolactone F + 2 succinate + 2 CO2 + H2O
- Rhea 34579: pentalenolactone D + 2 2-oxoglutarate + 2 O2 = pentalenolactone F + 2 succinate + 2 CO2 + H2O
- ModelSEED rxn40036 (pentalenolactone-D,2-oxoglutarate:oxygen oxidoreductase): 2 O2 + 2 2-Oxoglutarate + Pentalenolactone D = H2O + 2 CO2 + 2 Succinate + Pentalenolactone F
- ModelSEED rxn48098: 2 O2 + 2 2-Oxoglutarate + pentalenolactone D = H2O + 2 CO2 + 2 Succinate + pentalenolactone F
